Pathway figure: Molecular pathways involved in COVID-19 and potential pathway-based therapeutic targets
Paper: Molecular pathways involved in COVID-19 and potential pathway-based therapeutic targets. Masoumeh Farahani, et al. Biomed Pharmacother. 2022 Jan;145:112420-112420. PMC8585639, F3
Text mining of the figure suggests these Homo sapiens genes: JAK1, JAK2, JAK3, TYK2, SOAT1, STAT1, STAT2, STAT3, STAT4, STAT6, STAT5A, STAT5B, IL6, PIK3CA, PIK3CB, PIK3CD, PIK3CG, PIK3R3, PIK3R4, PIK3R5, PIK3R6, PIK3R1, PIK3R2, AKT1, AKT2, AKT3, TRA-TGC7-1

Caption: IL-6 Signaling (Classical and Trans): IL-6 signaling leads to both anti-inflammatory and inflammatory cascades by classical and trans-signaling pathways. Classical IL-6 signaling is anti-inflammatory through IL-6 binding to the transmembrane cell surface receptor. IL-6 trans-signaling is thought to be pro-inflammatory pathway. In this state, IL-6/IL-6R complex bind to the gp130 on cell surface. The both of classical and trans-signaling through IL-6/IL-6R/gp130 complex activates cellular pathways by JAK/STAT, PI3K/AKT, and MAPK pathways.
